Data on one enzyme class from the literature (BRENDA) (part 7 of 9)
Reaction: 6-phospho-D-gluconate + NADP+ = D-ribulose 5-phosphate + CO2 + NADPH + H+
Natural substrates and products in Corynebacterium glutamicum: 6-phospho-D-gluconate + NADP+ <=> D-ribulose 5-phosphate + CO2 + NADPH + H+ (enzyme specific for the oxidative pentose phosphate pathway) [Moritz 2000]; 6-phospho-D-gluconate + NADP+ -> D-ribulose 5-phosphate + CO2 + NADPH + H+ [Porco 2008]
Substrates and products in Corynebacterium glutamicum: 6-phospho-D-gluconate + NADP+ <=> D-ribulose 5-phosphate + CO2 + NADPH + H+ [Moritz 2000]; glucose-6-phosphate is no substrate [Moritz 2000]
Activators (+) in Corynebacterium glutamicum: gluconate (6-phosphogluconate dehydrogenase, although constituvely expressed, shows a 3-fold higher specific level in gluconate grown cells than those grown in fructose under similar conditions) [Porco 2008]
Inhibitors (-) in Corynebacterium glutamicum: ATP [Moritz 2000]; D-erythrose 4-phosphate [Moritz 2000]; D-fructose 1,6-diphosphate [Moritz 2000]; D-glyceraldehyde 3-phosphate [Moritz 2000]; D-ribulose 5-phosphate [Moritz 2000]; NADPH [Moritz 2000]; oxaloacetate [Moritz 2000]
KM in Corynebacterium glutamicum: 0.017 mM for NADP+ [Moritz 2000]; 0.034 mM for 6-phosphogluconate [Moritz 2000]
Specific activity in Corynebacterium glutamicum: 72 µmol/min/mg [Moritz 2000]; 143 µmol/min/mg [Moritz 2000]; 0.025 µmol/min/mg (activity of 6-phosphogluconate dhydrogenase in Corynebacterium glutamicum (ATCC 13032) culture in MCGC medium at 37°C, supplemented with glucoronate) [Porco 2008]; 0.094 µmol/min/mg (activity of 6-phosphogluconate dhydrogenase in Corynebacterium glutamicum (ATCC 13032) culture in MCGC medium at 37°C, supplemented with 0.5% fructose) [Porco 2008]; 0.152 µmol/min/mg (activity of 6-phosphogluconate dhydrogenase expressed in transformed Escherichia coli mutants, supplemented with 0.5% fructose as carbon source) [Porco 2008]; 0.291 µmol/min/mg (activity of 6-phosphogluconate dhydrogenase in Corynebacterium glutamicum (ATCC 13032) culture in MCGC medium at 37°C, supplemented with 0.5% gluconate) [Porco 2008]
Function in Corynebacterium glutamicum: metabolism (pentose phosphate pathway) [Porco 2008]
Source tissue in Corynebacterium glutamicum: cell culture [Porco 2008]
Temperature optimum in Corynebacterium glutamicum: 37 °C (assay at) [Porco 2008]
Cloning in Corynebacterium glutamicum: in Escherichia coli [Porco 2008]
Natural substrates and products in [Brevibacterium] flavum: 6-phospho-D-gluconate + NADP+ <=> D-ribulose 5-phosphate + CO2 + NADPH + H+ (enzyme specific for the oxidative pentose phosphate pathway) [Sugimoto 1987, Moritz 2000]
Substrates and products in [Brevibacterium] flavum: 6-phospho-D-gluconate + NADP+ <=> D-ribulose 5-phosphate + CO2 + NADPH + H+ [Sugimoto 1987, Moritz 2000]
Cofactors in [Brevibacterium] flavum: NADP+ (specific to NADP+) [Sugimoto 1987]
Activators (+) in [Brevibacterium] flavum: ADP [Sugimoto 1987]; ATP [Sugimoto 1987]; D-Fructose 1-phosphate [Sugimoto 1987]; L-aspartate [Sugimoto 1987]; L-histidine [Sugimoto 1987]; L-tryptophan [Sugimoto 1987]
Inhibitors (-) in [Brevibacterium] flavum: acetyl-CoA [Sugimoto 1987]; D-5-phosphoribosyl-1-diphosphate [Sugimoto 1987]; D-erythrose 4-phosphate [Sugimoto 1987, Moritz 2000]; D-fructose 1,6-diphosphate [Sugimoto 1987, Moritz 2000]; D-glyceraldehyde 3-phosphate [Sugimoto 1987, Moritz 2000]; D-ribulose 5-phosphate [Sugimoto 1987, Moritz 2000]; D-xylulose 5-phosphate [Sugimoto 1987]; NADPH [Sugimoto 1987, Moritz 2000]; oxaloacetate [Sugimoto 1987, Moritz 2000]
KM in [Brevibacterium] flavum: 0.036 mM for NADP+ [Sugimoto 1987]; 0.045 mM for 6-phosphogluconate [Sugimoto 1987]
Specific activity in [Brevibacterium] flavum: 156 µmol/min/mg [Sugimoto 1987]; 175 µmol/min/mg (cell-free extract) [Sugimoto 1987]
pH optimum in [Brevibacterium] flavum: 7.5-8 [Sugimoto 1987]
Stability in [Brevibacterium] flavum: stabilized by KCl [Sugimoto 1987]
Natural substrates and products in Arthrobacter globiformis: 6-phospho-D-gluconate + NADP+ <=> D-ribulose 5-phosphate + CO2 + NADPH + H+ [Sokolov 1990]
Cofactors in Arthrobacter globiformis: NADP+ (absolutely specific with respect to NADP+, no reaction can be detected in the presence of NAD+) [Sokolov 1990]
Metals and ions in Arthrobacter globiformis: Ca2+ [Sokolov 1990]; Mg2+ [Sokolov 1990]; Mn2+ [Sokolov 1990]
Inhibitors (-) in Arthrobacter globiformis: ATP [Sokolov 1990]; Co2+ [Sokolov 1990]; Fe2+ [Sokolov 1990]; NADH [Sokolov 1990]; NADPH [Sokolov 1990]; Ni2+ [Sokolov 1990]; Zn2+ [Sokolov 1990]
KM in Arthrobacter globiformis: 0.035 mM for NADP+ [Sokolov 1990]; 0.11 mM for 6-phosphogluconate [Sokolov 1990]
Specific activity in Arthrobacter globiformis: 25.7 µmol/min/mg [Sokolov 1990]
Subunits in Arthrobacter globiformis: tetramer (4 * 57000, SDS-PAGE) [Sokolov 1990]
Molecular weight in Arthrobacter globiformis: 57000 Da (4 * 57000, SDS-PAGE) [Sokolov 1990]; 229000 Da (gel filtration) [Sokolov 1990]
Storage in Arthrobacter globiformis: 4°C, purified enzyme in 50% glycerol buffer remains active for at least 3 months [Sokolov 1990]
Natural substrates and products in Schizosaccharomyces pombe: 6-phospho-D-gluconate + NADP+ <=> D-ribulose 5-phosphate + CO2 + NADPH + H+ (pivotal enzyme links the gluconate route and the oxidative phase of the pentose phosphate pathway) [Tsai 1998]; 6-phospho-D-gluconate + NADP+ -> D-ribulose 5-phosphate + CO2 + NADPH + H+ (6-phosphogluconate dehydrogenase (Gcd1) and gluconate kinase (Idn1) act together to shunt glucose into the pentose phosphate pathway, creating an alternative route for directing glucose into the pentose phosphate pathway that bypasses hexokinase and the rate-limiting enzyme glucose-6-phosphate dehydrogenase) [Corkins 2017]
Substrates and products in Schizosaccharomyces pombe: 6-phospho-D-gluconate + NADP+ <=> D-ribulose 5-phosphate + CO2 + NADPH + H+ [Tsai 1998]; 6-phospho-D-gluconate + NADP+ -> D-ribulose 5-phosphate + CO2 + NADPH + H+ [Corkins 2017]
Cofactors in Schizosaccharomyces pombe: NADP+ (requires NADP+ obligatorily for activity) [Tsai 1998]
Metals and ions in Schizosaccharomyces pombe: Co2+ (activated by divalent metal ions) [Tsai 1998]; Mn2+ (activated by divalent metal ions) [Tsai 1998]
Inhibitors (-) in Schizosaccharomyces pombe: D-ribulose 5-phosphate [Tsai 1998]; NADPH (competitive inhibition) [Tsai 1998]
Specific activity in Schizosaccharomyces pombe: 39.4 µmol/min/mg [Tsai 1998]
Function in Schizosaccharomyces pombe: metabolism (6-phosphogluconate dehydrogenase (Gcd1) and gluconate kinase (Idn1) act together to shunt glucose into the pentose phosphate pathway, creating an alternative route for directing glucose into the pentose phosphate pathway that bypasses hexokinase and the rate-limiting enzyme glucose-6-phosphate dehydrogenase) [Corkins 2017]
Subunits in Schizosaccharomyces pombe: tetramer (4 * 38000, SDS-PAGE) [Tsai 1998]
Molecular weight in Schizosaccharomyces pombe: 38000 Da (4 * 38000, SDS-PAGE) [Tsai 1998]; 158000 Da (gel filtration) [Tsai 1998]
pH optimum in Schizosaccharomyces pombe: 7.5 [Tsai 1998]
Cloning in Schizosaccharomyces pombe: expression in Escherichia coli [Corkins 2017]
Natural substrates and products in Oryza sativa: 6-phosphono-D-gluconate + NADP+ -> D-ribulose 5-phosphate + CO2 + NADPH (one of the key enzymes in the pentose phosphate pathway, may be important for cell division and salt response) [Huang 2003]
Substrates and products in Oryza sativa: 6-phosphono-D-gluconate + NADP+ -> D-ribulose 5-phosphate + CO2 + NADPH [Huang 2003]
Cofactors in Oryza sativa: NADP+ [Huang 2003]
Activators (+) in Oryza sativa: the enzyme is upregulated during salt stress [Huang 2003]
Localisation in Oryza sativa: cytosol (cytosolic isozyme) [Huang 2003]
Source tissue in Oryza sativa: embryo (low enzyme expression level) [Huang 2003]; inflorescence (high enzyme expression level) [Huang 2003]; leaf (very low enzyme expression level) [Huang 2003]; root (low enzyme expression level) [Huang 2003]; seedling (3-leaf stage) [Huang 2003]; shoot (the enzyme is upregulated during salt stress) [Huang 2003]; seedling (transcript levels of both Os6PGDH1 and Os6PGDH2 are up-regulated in rice seedlings under drought, cold, high salinity and abscisic acid treatments) [Hou 2007]
pI in Oryza sativa: 6.6 (calculated from sequence) [Hou 2007]
Cloning in Oryza sativa: DNA and amino acid sequence determination and analysis [Huang 2003]
Substrates and products in Gallus gallus: 6-phospho-D-gluconate + NADP+ -> D-ribulose 5-phosphate + CO2 + NADPH + H+ [Erat 2005]
Cofactors in Gallus gallus: NADP+ [Erat 2005]
KM in Gallus gallus: 0.0343 mM for 6-phosphogluconate [Erat 2005]; 0.6211 mM for NADP+ [Erat 2005]
Specific activity in Gallus gallus: 0.177 µmol/min/mg (homogenate) [Erat 2005]; 61 µmol/min/mg (after 344fold purification) [Erat 2005]
Source tissue in Gallus gallus: liver [Erat 2005]
Subunits in Gallus gallus: dimer (2 * 30000, SDS-PAGE) [Erat 2005]
Molecular weight in Gallus gallus: 30000 Da (2 * 30000, SDS-PAGE) [Erat 2005]; 60000 Da (gel filtration) [Erat 2005]
pH optimum in Gallus gallus: 7.5 (in 50 mM Tris-HCl) [Erat 2005]
pH range in Gallus gallus: 7.5-8.5 [Erat 2005]
Temperature optimum in Gallus gallus: 60 °C [Erat 2005]
pH stability in Gallus gallus: 8.5 (the enzyme is stable at pH 8.5) [Erat 2005]
Purification in Gallus gallus: ammonium sulfate precipitation, 2',5'-ADP Sepharose 4B affinity chromatography and Sephadex G200 gel filtration [Erat 2005]
Natural substrates and products in Arthrospira platensis: 6-phospho-D-gluconate + NADP+ -> D-ribulose 5-phosphate + CO2 + NADPH + H+ [Ito 2018]
Cofactors in Arthrospira platensis: NADP+ (the enzyme is specific for NADP+ by approximately 1100fold compared with its specificity for NAD+) [Ito 2018]
Inhibitors (-) in Arthrospira platensis: NADPH (competitive inhibitor of NADP+ for wild-type enzyme and non-competitive inhibitor of NADP+ for mutant enzyme T35S; NADPH acts as a competitive inhibitor of NADP+ for the wild-type enzyme and as a non-competitive inhibitor of NADP+ for mutant enzyme T35S) [Ito 2018]
KM in Arthrospira platensis: 0.019 mM for NADP+ (pH 7.3, 32°C, wild-type enzyme) [Ito 2018]; 0.042 mM for NADP+ (pH 7.3, 32°C, mutant enzyme T35S) [Ito 2018]
kcat in Arthrospira platensis: 16.6 s-1 for NADP+ (pH 7.3, 32°C, wild-type enzyme) [Ito 2018]; 24.2 s-1 for NADP+ (pH 7.3, 32°C, mutant enzyme T35S) [Ito 2018]
kcat/KM in Arthrospira platensis: 585 mM-1 s-1 for NADP+ (pH 7.3, 32°C, mutant enzyme T35S) [Ito 2018]; 857 mM-1 s-1 for NADP+ (pH 7.3, 32°C, wild-type enzyme) [Ito 2018]
Function in Arthrospira platensis: physiological function (in the oxidative pentose phosphate pathway, 6-phosphogluconate dehydrogenase (6PGDH) is one of the enzymes that catalyzes reactions generating NADPH) [Ito 2018]
Variants in Arthrospira platensis: T35S (NADPH acts as a competitive inhibitor of NADP+ for the wild-type enzyme and as a non-competitive inhibitor of NADP+ for mutant enzyme T35S) [Ito 2018]; T35S (wild-type enzyme shows higher affinity for NADP+ than mutant enzyme T35S) [Ito 2018]
pH optimum in Arthrospira platensis: 7.8 [Ito 2018]
Temperature optimum in Arthrospira platensis: 43 °C [Ito 2018]
Cloning in Arthrospira platensis: glutathione S-transferase (GST)-tagged Sy6PGDH is expressed in Escherichia coli [Ito 2018]
Natural substrates and products in Sus scrofa: 6-phospho-D-gluconate + NADP+ <=> D-ribulose 5-phosphate + CO2 + NADPH + H+ [Rippa 1973, Toews 1976, Gosling 1979]
Metals and ions in Sus scrofa: Mg2+ [Toews 1976]
Inhibitors (-) in Sus scrofa: CO2 [Toews 1976]; Mg2+ (acts as an inhibitor above 20 mM) [Toews 1976]; NADPH [Toews 1976]
KM in Sus scrofa: 0.0135 mM for 6-phosphogluconate [Toews 1976]
Specific activity in Sus scrofa: 0.41 µmol/min/mg [Toews 1976]; 1.89 µmol/min/mg (supernatant fraction) [Toews 1976]
Localisation in Sus scrofa: cytoplasm [Toews 1976]
Source tissue in Sus scrofa: kidney [Rippa 1973]; liver [Toews 1976, Gosling 1979]
Molecular weight in Sus scrofa: 83000 Da (gel filtration, method of Ornstein and Davis) [Toews 1976]
pH optimum in Sus scrofa: 8.5 [Toews 1976]
pH range in Sus scrofa: 7.5-10 [Toews 1976]
Stability in Sus scrofa: enzyme loses no activity on dialysis overnight against 10 mM EDTA [Toews 1976]
Natural substrates and products in Pisum sativum: 6-phospho-D-gluconate + NADP+ <=> D-ribulose 5-phosphate + CO2 + NADPH + H+ [Ishida 1993]; 6-phospho-D-gluconate + NADP+ -> D-ribulose 5-phosphate + CO2 + NADPH + H+ (oxidative enzyme of pentose phosphate pathway) [Corpas 1998]
Substrates and products in Pisum sativum: 6-phospho-D-gluconate + NADP+ -> D-ribulose 5-phosphate + CO2 + NADPH + H+ [Corpas 1998]
Cofactors in Pisum sativum: NADP+ [Corpas 1998]
KM in Pisum sativum: 0.011 mM for NADP+ [Ishida 1993]; 0.023 mM for NADP+ (plastid isoenzyme) [Ishida 1993]; 0.0102 mM for 6-phospho-D-gluconate (pH 7.6, 25°C) [Corpas 1998]
Localisation in Pisum sativum: cytosol [Ishida 1993]; plastid [Ishida 1993]; peroxisome [Corpas 1998]
Source tissue in Pisum sativum: root [Ishida 1993]; leaf [Corpas 1998]
pI in Pisum sativum: 5.1 (isoelectric focusing, pH-gradient: 3.5-7.0) [Corpas 1998]
Natural substrates and products in Zea mays: 6-phospho-D-gluconate + NADP+ -> D-ribulose 5-phosphate + CO2 + NADPH + H+ [Spielbauer 2013]
Function in Zea mays: malfunction (mutations of the chloroplast-localized enzyme cause a rough endosperm seed phenotype with reduced embryo oil and endosperm starch and altered carbon flux into starch) [Spielbauer 2013]; physiological function (isoenzyme PGD3 is critical for endosperm starch accumulation. The cytosolic isozymes, PGD1 and PGD2, are not required for kernel development) [Ribeiro 2021]
Localisation in Zea mays: amyloplast [Spielbauer 2013]; chloroplast [Spielbauer 2013]; cytosol [Spielbauer 2013]; plastid [Spielbauer 2013]
Source tissue in Zea mays: endosperm [Spielbauer 2013]
Thermal stability in Zea mays: cytosolic isoenzymes PGD1 and PGD2 have heat-stable activity, while amyloplast-localized isoenzyme PGD3 activity is labile under heat stress conditions [Ribeiro 2021]
Application in Zea mays: agriculture (when temperature-stable forms of of the enzyme (PGD1 and PGD2) are expressed in maize endosperm plastids, this increases enzyme activity and mitigates the reduction in grain yield that occurred in control plants exposed to elevated temperatures at night. This genetic improvement could be included as part of integrated approaches to mitigate yield losses due to climate change) [Ribeiro 2021]
Natural substrates and products in Beta vulgaris: 6-phospho-D-gluconate + NADP+ <=> D-ribulose 5-phosphate + CO2 + NADPH + H+ [Signorini 1995]
Inhibitors (-) in Beta vulgaris: D-erythrose 4-phosphate [Signorini 1995]; D-fructose 1,6-diphosphate [Signorini 1995]; D-ribulose 5-phosphate [Signorini 1995]
KM in Beta vulgaris: 0.025 mM for NADP+ [Signorini 1995]; 0.065 mM for 6-phosphogluconate [Signorini 1995]
Specific activity in Beta vulgaris: 40 µmol/min/mg [Signorini 1995]
Localisation in Beta vulgaris: cytoplasm [Signorini 1995]; cytosol [Signorini 1995]; plastid [Signorini 1995]
Source tissue in Beta vulgaris: leaf [Signorini 1995]
Subunits in Beta vulgaris: dimer (2 * 52000, SDS-PAGE) [Signorini 1995]
Molecular weight in Beta vulgaris: 52000 Da (2 * 52000, SDS-PAGE) [Signorini 1995]; 102000 Da [Signorini 1995]
Natural substrates and products in [Candida] boidinii: 6-phospho-D-gluconate + NADP+ <=> D-ribulose 5-phosphate + CO2 + NADPH + H+ [Moritz 2000, Kato 1979]
Inhibitors (-) in [Candida] boidinii: ATP [Moritz 2000, Kato 1979]; D-fructose 1,6-diphosphate [Moritz 2000, Kato 1979]; D-ribulose 5-phosphate [Moritz 2000, Kato 1979]; NADPH [Moritz 2000]; NADPH (competitive inhibition) [Kato 1979]; UTP [Kato 1979]
KM in [Candida] boidinii: 0.011 mM for 6-phosphogluconate [Kato 1979]; 0.013 mM for NADP+ [Kato 1979]
Specific activity in [Candida] boidinii: 39.7 µmol/min/mg [Kato 1979]
Subunits in [Candida] boidinii: dimer (2 * 58000, SDS-PAGE) [Kato 1979]
Molecular weight in [Candida] boidinii: 58000 Da (2 * 58000, SDS-PAGE) [Kato 1979]; 110000 Da (gel filtration) [Kato 1979]
Natural substrates and products in Spinacia oleracea: 6-phospho-D-gluconate + NADP+ <=> D-ribulose 5-phosphate + CO2 + NADPH + H+ (enzyme specific for the oxidative pentose phosphate pathway) [Schnarrenberger 1973, Simcox 1978, Ishida 1993]
Substrates and products in Spinacia oleracea: 6-phospho-D-gluconate + NADP+ <=> D-ribulose 5-phosphate + CO2 + NADPH + H+ [Schnarrenberger 1973, Simcox 1978, Ishida 1993]
KM in Spinacia oleracea: 0.007 mM for NADP+ [Schnarrenberger 1973]; 0.01 mM for NADP+ [Schnarrenberger 1973]; 0.08 mM for 6-phosphogluconate (isoenzyme 2) [Schnarrenberger 1973]; 0.1 mM for 6-phosphogluconate (isoenzyme 1) [Schnarrenberger 1973]
Localisation in Spinacia oleracea: chloroplast [Schnarrenberger 1973]; cytosol [Schnarrenberger 1973, Simcox 1978, Ishida 1993]
Source tissue in Spinacia oleracea: leaf [Schnarrenberger 1973, Simcox 1978, Ishida 1993]
Molecular weight in Spinacia oleracea: 110000 Da (both isoenzymes) [Schnarrenberger 1973]
pH optimum in Spinacia oleracea: 9 (isoenzyme 1, chloroplasts) [Schnarrenberger 1973]; 9.3 (isoenzyme 2, cytoplasm) [Schnarrenberger 1973]
Natural substrates and products in Oryctolagus cuniculus: 6-phospho-D-gluconate + NADP+ <=> D-ribulose 5-phosphate + CO2 + NADPH + H+ (mammary gland enzyme involved in NADPH production which is essential for lipogenesis) [Betts 1975]
Substrates and products in Oryctolagus cuniculus: 6-phospho-D-gluconate + NADP+ <=> D-ribulose 5-phosphate + CO2 + NADPH + H+ [Betts 1975]
Inhibitors (-) in Oryctolagus cuniculus: citrate [Betts 1975]; diphosphate [Betts 1975]
KM in Oryctolagus cuniculus: 0.023 mM for NADP+ [Betts 1975]; 0.054 mM for 6-phosphogluconate [Betts 1975]
Specific activity in Oryctolagus cuniculus: 20 µmol/min/mg [Betts 1975]; 22 µmol/min/mg (150fold purification) [Betts 1975]
Source tissue in Oryctolagus cuniculus: mammary gland [Betts 1975]
Subunits in Oryctolagus cuniculus: dimer (2 * 52000, SDS-PAGE) [Betts 1975]
Molecular weight in Oryctolagus cuniculus: 52000 Da (2 * 52000, SDS-PAGE) [Betts 1975]; 104000 Da (gel filtration) [Betts 1975]
Natural substrates and products in Catharanthus roseus: 6-phospho-D-gluconate + NADP+ <=> D-ribulose 5-phosphate + CO2 + NADPH + H+ (enzyme specific for the oxidative pentose phosphate pathway) [Ishida 1993]
Substrates and products in Catharanthus roseus: 6-phospho-D-gluconate + NADP+ <=> D-ribulose 5-phosphate + CO2 + NADPH + H+ [Ishida 1993]
Inhibitors (-) in Catharanthus roseus: D-5-phosphoribosyl-1-diphosphate [Ishida 1993]; NADPH [Ishida 1993]
KM in Catharanthus roseus: 0.008 mM for NADP+ (cytosolic isoenzyme) [Ishida 1993]; 0.011 mM for NADP+ (plastid isoenzyme) [Ishida 1993]; 0.015 mM for 6-phosphogluconate (cytosolic isoenzyme) [Ishida 1993]; 0.018 mM for 6-phosphogluconate (plastid isoenzyme) [Ishida 1993]
Specific activity in Catharanthus roseus: plastid isoenzyme 4.8 nkat mg-1 protein, cytosolic isoenzyme 2.5 nkat mg-1 protein [Ishida 1993]
Localisation in Catharanthus roseus: amyloplast [Ishida 1993]; cytosol [Ishida 1993]; plastid [Ishida 1993]
Natural substrates and products in Avena fatua: 6-phospho-D-gluconate + NADP+ <=> D-ribulose 5-phosphate + CO2 + NADPH + H+ (enzyme specific for the oxidative pentose phosphate pathway) [Adkins 1980]
Substrates and products in Avena fatua: 6-phospho-D-gluconate + NADP+ <=> D-ribulose 5-phosphate + CO2 + NADPH + H+ [Adkins 1980]
KM in Avena fatua: 0.006 mM for NADP+ (source endosperm) [Adkins 1980]; 0.032 mM for NADP+ (source embryo) [Adkins 1980]; 0.071 mM for 6-phosphogluconate (source embryo) [Adkins 1980]; 0.402 mM for 6-phosphogluconate (source endosperm) [Adkins 1980]
Localisation in Avena fatua: cytosol [Adkins 1980]
Source tissue in Avena fatua: caryopsis [Adkins 1980]; embryo [Adkins 1980]; endosperm [Adkins 1980]; seed [Adkins 1980]
Natural substrates and products in Acer pseudoplatanus: 6-phospho-D-gluconate + NADP+ <=> D-ribulose 5-phosphate + CO2 + NADPH + H+ [Jessup 1981, Ishida 1993, Moritz 2000]
Specific activity in Acer pseudoplatanus: 79.5 µmol/min/mg [Jessup 1981]; 80 µmol/min/mg (pH 7.5, 25°C) [Jessup 1981]
Localisation in Acer pseudoplatanus: cytosol [Jessup 1981, Ishida 1993]; plastid [Jessup 1981, Ishida 1993]
Source tissue in Acer pseudoplatanus: endosperm [Jessup 1981, Ishida 1993]; root [Jessup 1981, Ishida 1993]
Subunits in Acer pseudoplatanus: dimer (1 * 49000 + 1 * 45000, SDS-PAGE) [Jessup 1981]
Molecular weight in Acer pseudoplatanus: 45000 Da (1 * 49000 + 1 * 45000, SDS-PAGE) [Jessup 1981]; 49000 Da (1 * 49000 + 1 * 45000, SDS-PAGE) [Jessup 1981]
Natural substrates and products in Synechococcus sp.: 6-phospho-D-gluconate + NADP+ <=> D-ribulose 5-phosphate + CO2 + NADPH + H+ (enzyme specific for the oxidative pentose phosphate pathway) [Lubberding 1984, Sawa 1985]
Substrates and products in Synechococcus sp.: 6-phospho-D-gluconate + NADP+ <=> D-ribulose 5-phosphate + CO2 + NADPH + H+ [Lubberding 1984, Sawa 1985]
KM in Synechococcus sp.: 0.01 mM for NADP+ [Lubberding 1984, Sawa 1985]; 0.025 mM for NADP+ [Lubberding 1984, Sawa 1985]; 0.04 mM for 6-phosphogluconate [Lubberding 1984, Sawa 1985]; 0.09 mM for 6-phosphogluconate [Lubberding 1984, Sawa 1985]
Localisation in Synechococcus sp.: cytoplasm [Lubberding 1984]
pH optimum in Synechococcus sp.: 7.2 [Lubberding 1984]
Temperature optimum in Synechococcus sp.: 55 °C [Lubberding 1984]; 65 °C [Lubberding 1984]
Natural substrates and products in Gryllus firmus: 6-phospho-D-gluconate + NADP+ -> D-ribulose 5-phosphate + CO2 + NADPH + H+ [Zera 2014]
Cofactors in Gryllus firmus: NADP+ (dependent on) [Zera 2014]
Specific activity in Gryllus firmus: 0.0169 µmol/min/mg (unpurified enzyme, at pH 8.0 and 28°C) [Zera 2014]; 13.5 µmol/min/mg (after 799fold purification, at pH 8.0 and 28°C) [Zera 2014]
Localisation in Gryllus firmus: cytoplasm [Zera 2014]
Source tissue in Gryllus firmus: fat body [Zera 2014]
Subunits in Gryllus firmus: homodimer (2 * 49000, SDS-PAGE) [Zera 2014]
Molecular weight in Gryllus firmus: 49000 Da (2 * 49000, SDS-PAGE) [Zera 2014]
Purification in Gryllus firmus: PEG precipitation, Cibacron Blue column chromatography, ADP agarose column chromatography, and phenyl Sepharose column chromatography [Zera 2014]
Substrates and products in Klebsiella pneumoniae: 6-phospho-D-gluconate + NADP+ -> D-ribulose 5-phosphate + CO2 + NADPH + H+ [Chen 2010]
Cofactors in Klebsiella pneumoniae: NADP+ [Chen 2010]
KM in Klebsiella pneumoniae: 0.107 mM for 6-phospho-D-gluconate (in 50 mM Tris-HCl buffer (pH 8.0), 20 mM MgCl2, at 25°C) [Chen 2010]; 0.118 mM for NADP+ (in 50 mM Tris-HCl buffer (pH 8.0), 20 mM MgCl2, at 25°C) [Chen 2010]
Subunits in Klebsiella pneumoniae: homodimer (x-ray crystallography) [Chen 2010]
Crystal structure in Klebsiella pneumoniae: complexed with substrate, substrate/NADPH and glucose, sitting drop vapour diffusion method, at 4°C, with 0.12 M diammonium hydrogen citrate buffer (pH 5.0) and 20% (w/v) polyethylene glycol (PEG) 3350 [Chen 2010]
Cloning in Klebsiella pneumoniae: the A134T mutant is expressed in Escherichia coli BL21 (DE3) cells [Chen 2010]
Purification in Klebsiella pneumoniae: Ni2+-NTA column chromatography [Chen 2010]

Enzyme: EC 1.1.1.44: phosphogluconate dehydrogenase (NADP+-dependent, decarboxylating).
Protein in Corynebacterium glutamicum: ATCC 13032 [Moritz 2000]; gnd (Q6NHC5) [Porco 2008]
Names used in Corynebacterium glutamicum: 6-phosphogluconate dehydrogenase [Porco 2008]; gnd [Porco 2008]
Protein in [Brevibacterium] flavum: No. 2247 ATCC 14067 [Sugimoto 1987]; studied in [Moritz 2000]
Protein in Arthrobacter globiformis: VKM B-175 [Sokolov 1990]
Protein in Schizosaccharomyces pombe: fission yeast, NCYC 132S2-2 [Tsai 1998]; SPBC660.16 (P78812) (the strain is lacking the zinc-responsive transcriptional repressor Loz1 with the goal of identifying metabolic pathways that are altered by cellular zinc status) [Corkins 2017]
Names used in Schizosaccharomyces pombe: 6-phosphogluconate dehydrogenase 1 [Corkins 2017]; GCG1 [Corkins 2017]
Protein in Oryza sativa: G6PGH1 (Q9LI00) (cytosolic isozyme) [Huang 2003]; studied in [Hou 2007]
Names used in Oryza sativa: 6-phosphonogluconate dehydrogenase [Huang 2003]; 6PGDH [Huang 2003, Hou 2007]; Os6PGDH2 [Hou 2007]
Protein in Gallus gallus: studied in [Erat 2005]
Names used in Gallus gallus: 6-phospho-D-gluconate-NADP+ oxidoreductase, decarboxylating [Erat 2005]; 6-phosphogluconate dehydrogenase [Erat 2005]; 6PGD [Erat 2005]
Protein in Arthrospira platensis: D4ZTT4 [Ito 2018]
Names used in Arthrospira platensis: 6-phosphogluconate dehydrogenase [Ito 2018]; 6PGDH [Ito 2018]
Protein in Sus scrofa: pig [Rippa 1973, Toews 1976, Gosling 1979]
Protein in Pisum sativum: pea [Ishida 1993]; L. cv. Lincoln [Corpas 1998]
Names used in Pisum sativum: 6PGDH [Corpas 1998]
Protein in Zea mays: studied in [Spielbauer 2013, Ribeiro 2021]
Names used in Zea mays: 6-phosphogluconate dehydrogenase [Spielbauer 2013]; 6PGDH [Spielbauer 2013]; PGD1 [Ribeiro 2021]; PGD2 [Ribeiro 2021]; PGD3 [Ribeiro 2021]
Protein in Beta vulgaris: silver beet [Signorini 1995]
Protein in [Candida] boidinii: methanol utilizing yeast [Moritz 2000]; methanol utilizing yeast; ATCC 32195 [Kato 1979]
Protein in Spinacia oleracea: spinach, var. Long Standing Bloomsdale [Schnarrenberger 1973]; studied in [Simcox 1978, Ishida 1993]
Protein in Oryctolagus cuniculus: rabbit, Primiparous New Zealand white [Betts 1975]
Protein in Catharanthus roseus: studied in [Ishida 1993]
Protein in Avena fatua: wild oat [Adkins 1980]
Protein in Acer pseudoplatanus: studied in [Jessup 1981, Moritz 2000]; sycamore cells [Ishida 1993]
Protein in Synechococcus sp.: mesophilic cyanobacterium, formerly called Coccochloris peniocystis; thermophilic cyanobacterium, formerly called Synechococcus lividus [Lubberding 1984]; studied in [Sawa 1985]
Protein in Gryllus firmus: studied in [Zera 2014]
Names used in Gryllus firmus: 6-phosphogluconate dehydrogenase [Zera 2014]; 6PGDH [Zera 2014]
Protein in Klebsiella pneumoniae: gnd (Q762L5) [Chen 2010]
Names used in Klebsiella pneumoniae: 6-phosphogluconate dehydrogenase [Chen 2010]; 6PGDH [Chen 2010]

References:
[Schnarrenberger 1973] Schnarrenberger, C.; Oeser, A.; Tolbert, N.E. Two isozymes each of glucose-6-phosphate dehydrogenase and 6-phosphogluconate dehydrogenase in spinach leaves (1973), Arch. Biochem. Biophys., 154, 438-448.
[Rippa 1973] Rippa, M.; Signorini, M.; Dallocchio, F. A multiple role for the coenzyme in the mechanism of action of 6-phosphogluconate dehydrogenase (1973), J. Biol. Chem., 248, 4920-4925.
[Betts 1975] Betts, S.A.; Mayer, R.J. Purification and properties of 6-phosphogluconate dehydrogenase from rabbit mammary gland (1975), Biochem. J., 151, 263-270.
[Toews 1976] Toews, M.L.; Kanji, M.I.; Carper, R.W. 6-Phosphogluconate dehydrogenase. Purification and kinetics (1976), J. Biol. Chem., 251, 7127-7131.
[Simcox 1978] Simcox, P.D.; Dennis, D.T. 6-Phosphogluconate dehydrogenase isoenzymes from the developing endosperm of Ricinus communis L. (1978), Plant Physiol., 62, 287-290.
[Gosling 1979] Gosling, P.G.; Ross, J.D. Characterization of glucose-6-phosphate dehydrogenase and 6-phosphogluconic acid dehydrogenase from hazel cotyledons (1979), Phytochemistry, 18, 1441-1445.
[Adkins 1980] Adkins, S.W.; Gosling, P.G.; Ross, J.D. Glucose-6-phosphate dehydrogenase and 6-phosphogluconic acid dehydrogenase of wild oat seeds (1980), Phytochemistry, 19, 2523-2525.
[Jessup 1981] Jessup, W.; Dean, P.D.G. Purification of 6-phosphogluconate dehydrogenase from Acer pseudoplatanus L. using immobilised procion red He-3B (1981), J. Chromatogr., 219, 419-426.
[Lubberding 1984] Lubberding, H.J.; Bot, P.V.M. The influence of temperature on glucose-6-phosphate dehydrogenase and 6-phosphogluconate dehydrogenase and the regulation of these enzymes in a mesophilic and a thermophilic cyanobacterium (1984), Arch. Microbiol., 137, 115-120.
[Sawa 1985] Sawa, Y.; Suzuki, K.; Ochiai, H. Purification and characterization of 6-phosphogluconate dehydrogenase from Phormidium sp. (1985), Agric. Biol. Chem., 49, 2543-2549.
[Sugimoto 1987] Sugimoto, S.I.; Shiho, I. Regulation of 6-phosphogluconate dehydrogenase in Brevibacterium flavum (1987), Agric. Biol. Chem., 51, 1257-1263.
[Sokolov 1990] Sokolov, A.P.; Trotsenko, Y.A. Glucose-6-phosphate dehydrogenase and 6-phosphogluconate dehydrogenase from Arthrobacter globiformis (1990), Methods Enzymol., 188, 339-345.
[Ishida 1993] Ishida, S.; Ashihara, H. Isoenzymes of phosphogluconate dehydrogenase (decarboxylating) from suspension-cultured Cataranthus roseus cells (1993), Phytochemistry, 33, 1307-1311.
[Signorini 1995] Signorini, M.; Bregoli, A.M.; Caselli, L.; Bergamini, C.M. Purification and properties of 6-phosphogluconate dehydrogenase from beet leaves (1995), Biochem. Mol. Biol. Int., 35, 669-675.
[Tsai 1998] Tsai, C.S.; Chen, Q. Purification and kinetic characterization of 6-phosphogluconate dehydrogenase from Schizosaccharomyces pombe (1998), Biochem. Cell Biol., 76, 637-644.
[Moritz 2000] Moritz, B.; Striegel, K.; de Graaf, A.A.; Sahm, H. Kinetic properties of the glucose-6-phosphate and 6-phosphogluconate dehydrogenases from Corynebacterium glutamicum and their application for predicting pentose phosphate pathway flux in vivo (2000), Eur. J. Biochem., 267, 3442-3452.
[Kato 1979] Kato, N.; Sahm, H.; Schutte, H.; Wagner, F. Purification and properties of glucose-6-phosphate dehydrogenase and 6-phosphogluconate dehydrogenase from a methanol-utilizing yeast, Candida boidinii (1979), Biochim. Biophys. Acta, 566, 1-11.
[Huang 2003] Huang, J.; Zhang, H.; Wang, J.; Yang, J. Molecular cloning and characterization of rice 6-phosphogluconate dehydrogenase gene that is up-regulated by salt stress (2003), Mol. Biol. Rep., 30, 223-227.
[Corpas 1998] Corpas, F.J.; Barroso, J.B.; Sandalio, L.M.; Distefano, S.; Palma, J.M.; Lupianez, J.A.; del Rio, L.A. A dehydrogenase-mediated recycling system of NADPH in plant peroxisomes (1998), Biochem. J., 330, 777-784.
[Erat 2005] Erat, M. Purification of 6-phosphogluconate dehydrogenase from chicken liver and investigation of some kinetic properties (2005), Prep. Biochem. Biotechnol., 35, 53-69.
[Hou 2007] Hou, F.; Huang, J.; Yu, S.; Zhang, H. The 6-phosphogluconate dehydrogenase genes are responsive to abiotic stresses in rice (2007), J. Integr. Plant Biol., 49, 655-663.
[Porco 2008] Porco, A.; Gamero, E.E.; Mylonas, E.; Isturiz, T. Gluconate as suitable potential reduction supplier in Corynebacterium glutamicum: cloning and expression of gntP and gntK in Escherichia coli (2008), Biol. Res., 41, 349-358.
[Chen 2010] Chen, Y.Y.; Ko, T.P.; Chen, W.H.; Lo, L.P.; Lin, C.H.; Wang, A.H. Conformational changes associated with cofactor/substrate binding of 6-phosphogluconate dehydrogenase from Escherichia coli and Klebsiella pneumoniae: Implications for enzyme mechanism (2010), J. Struct. Biol., 169, 25-35.
[Zera 2014] Zera, A.J.; Wehrkamp, C.; Schilder, R.; Black, C.; Gribben, P. Purification and characterization of 6-phosphogluconate dehydrogenase from the wing-polymorphic cricket, Gryllus firmus, and assessment of causes of morph-differences in enzyme activity (2014), Comp. Biochem. Physiol. B, 172-173, 29-38.
[Spielbauer 2013] Spielbauer, G.; Li, L.; Roemisch-Margl, L.; Do, P.T.; Fouquet, R.; Fernie, A.R.; Eisenreich, W.; Gierl, A.; Settles, A.M. Chloroplast-localized 6-phosphogluconate dehydrogenase is critical for maize endosperm starch accumulation (2013), J. Exp. Bot., 64, 2231-2242.
[Corkins 2017] Corkins, M.E.; Wilson, S.; Cocuron, J.C.; Alonso, A.P.; Bird, A.J. The gluconate shunt is an alternative route for directing glucose into the pentose phosphate pathway in fission yeast (2017), J. Biol. Chem., 292, 13823-13832 .
[Ito 2018] Ito, S.; Osanai, T. Single amino acid change in 6-phosphogluconate dehydrogenase from Synechocystis conveys higher affinity for NADP+ and altered mode of inhibition by NADPH (2018), Plant Cell Physiol., 59, 2452-2461 .
[Ribeiro 2021] Ribeiro, C.; Hennen-Bierwagen, T.; Myers, A.; Cline, K.; Settles, A. Engineering 6-phosphogluconate dehydrogenase improves grain yield in heat-stressed maize (2021), Proc. Natl. Acad. Sci. USA, 117, 33177-33185 .